Cd40
Organism: Mus musculus
Protein name: Tumor necrosis factor receptor superfamily member 5

Ligands in cell-cell communication lists:
Cd40lg (CD40 ligand): listed by Cain 2020, CellChatDB v2, CellTalkDB, ConnectomeDB2025, Ding 2016, LIANA mouse consensus, NicheNet v1, OmniPath ligrecextra, Skelly 2018, Yuzwa 2016; CD40 signalling; cell-cell contact; KEGG: mmu04514; stimulation; PMID 9597126, 1374165, 24189063, 7516405, 7543281, 12324477, 11163401, 19426221, 17567982, 17183360, 10647992, 21285457, 1280226
Ltb (Lymphotoxin-beta): listed by Baccin 2020, Cain 2020, CellTalkDB, LIANA mouse consensus, NicheNet v1, OmniPath ligrecextra, Skelly 2018; stimulation; Cytokine; membrane ligand; curators' verdict: incorrect; PMID 17633021, 7916655
C4bp: listed by Baccin 2020, Cain 2020, ConnectomeDB2025, Skelly 2018; inferred from the human pair; secreted ligand; curators' verdict: not expressed; PMID 12818164
Adam17 (Disintegrin and metalloproteinase domain-containing protein 17): listed by CellTalkDB; PMID 24189063
C4bpa (C4b-binding protein): listed by OmniPath ligrecextra; PMID 12818164
Calr (Calreticulin): listed by NicheNet v1; predicted
Gm13305: listed by LIANA mouse consensus
Gm2002: listed by LIANA mouse consensus
Htra2 (Serine protease HTRA2, mitochondrial): listed by CellTalkDB; PMID 20614026
Il11ra1 (Interleukin-11 receptor subunit alpha-1): listed by LIANA mouse consensus
Il11ra2 (Interleukin-11 receptor subunit alpha-2): listed by LIANA mouse consensus
LOC100861969: listed by LIANA mouse consensus
Lgals9 (Galectin-9): listed by CellTalkDB; PMID 22685601
Tnf (Tumor necrosis factor): listed by CellTalkDB; PMID 10875917
Tnfsf13b (Tumor necrosis factor ligand superfamily member 13B): listed by LIANA mouse consensus